Flavonols (cpd27086) in ModelSEED biochemistry

formula C15O3R9, charge -1; SMILES *c1c(*)c(*)c(-c2oc3c(*)c(*)c(*)c(*)c3c(=O)c2[O-])c(*)c1*

Synonyms: 3-hydroxyflavones; a flavonol

MetaCyc Flavonols; ChEBI 28802

Formed in:
- O2 + 2-Oxoglutarate + Dihydroflavonols <=> H2O + CO2 + Succinate + H+ + Flavonols (rxn24553, EC 1.14.11.23)
- O2 + 2-Oxoglutarate + 2R-3R-Dihydroflavonols <=> H2O + CO2 + Succinate + H+ + Flavonols (rxn41176)
Consumed in:
- Flavonols + UDP-GLUCOSE <=> UDP + Flavonol-7-O-beta-D-glucosides (rxn17582, EC 2.4.1.237)
- Flavonols + UDP-GLUCOSE <=> UDP + Flavonol-3-O-B-D-Glucosides (rxn19708, EC 2.4.1.91)
- UDP-glucose + Flavonols <=> UDP + Flavonol-3-O-B-D-Glucosides (rxn44497)
- UDP-glucose + Flavonols <=> UDP + H+ + Flavonol-7-O-beta-D-glucosides (rxn47721)